LPS lipid A biosynthesis in Rickettsia prowazekii (strain Madrid E)

Class: Bacterial outer membrane biogenesis

Member: Lipid-A-disaccharide synthase, gene lpxB (RP321), UniProt Q9ZDK7, EC 2.4.1.182
  a lipid X + a UDP-2-N,3-O-bis[(3R)-3-hydroxyacyl]-alpha-D-glucosamine = a lipid A disaccharide + UDP + H(+) [RHEA:67828]
  Function: Condensation of UDP-2,3-diacylglucosamine and 2,3-diacylglucosamine-1-phosphate to form lipid A disaccharide, a precursor of lipid A, a phosphorylated glycolipid that anchors the lipopolysaccharide to the outer membrane of the cell.
Member: UDP-3-O-acylglucosamine N-acyltransferase, gene lpxD (RP009), UniProt Q9ZED3, EC 2.3.1.191
  a UDP-3-O-[(3R)-3-hydroxyacyl]-alpha-D-glucosamine + a (3R)-hydroxyacyl-[ACP] = a UDP-2-N,3-O-bis[(3R)-3-hydroxyacyl]-alpha-D-glucosamine + holo-[ACP] + H(+) [RHEA:53836]
  Evidence for the pathway: by sequence model
